A4GNT (Homo sapiens): relations recorded in Comparative Toxicogenomics Database

A4GNT is affected by aflatoxin B1 [PMID 27153756]; benzo[a]pyrene [PMID 27901495]; paracetamol [PMID 26690555].